Organism: Rattus norvegicus
Source: iPTMnet
Note: the organism is that of the substrates

Substrates (phosphorylation sites) (7):
- Des (desmin): S28 (UniProt); S32 (UniProt); PMID 22673903
- Stmn1 (stathmin 1): S25 (UniProt); S38 (UniProt); PMID 22673903
- Nsfl1c (NSFL1 cofactor): S140 (UniProt); PMID 12810701
- Dnm1l (dynamin 1-like): S635 (UniProt); PMID 17301055
- Dnm2 (dynamin 2): S764 (UniProt); PMID 21195118
- Golga2 (golgin A2): S37 (UniProt); PMID 10769027
- Cald1 (caldesmon 1): S249 (UniProt); S462 (UniProt); S491 (UniProt); S497 (UniProt); S527 (UniProt); T468 (UniProt); PMID 7876150

Enzyme: CDK1
